N(7)-methylguanine-tRNA biosynthesis in Yersinia pestis bv. Antiqua (strain Nepal516)

Class: tRNA modification

Member: tRNA (guanine-N(7)-)-methyltransferase, gene trmB (YPN_3149), UniProt Q1CEV4, EC 2.1.1.33
  guanosine(46) in tRNA + S-adenosyl-L-methionine = N(7)-methylguanosine(46) in tRNA + S-adenosyl-L-homocysteine [RHEA:42708]
  Function: Catalyzes the formation of N(7)-methylguanine at position 46 (m7G46) in tRNA.
  Evidence for the pathway: by sequence model
